Organism: Francisella philomiragia subsp. philomiragia (strain ATCC 25017 / CCUG 19701 / FSC 153 / O#319-036)

Sub-pathway: sn-glycerol 3-phosphate from glycerol
Step 1 of 1: Glycerol kinase, gene glpK (Fphi_1033), UniProt B0TWZ7, EC 2.7.1.30
  glycerol + ATP = sn-glycerol 3-phosphate + ADP + H(+) [RHEA:21644]
  Regulation: Inhibited by fructose 1,6-bisphosphate (FBP).
  Function: Key enzyme in the regulation of glycerol uptake and metabolism. Catalyzes the phosphorylation of glycerol to yield sn-glycerol 3-phosphate.
  Evidence for the pathway: by sequence model

Pathway: glycerol degradation via glycerol kinase pathway (polyol metabolism) in Francisella philomiragia subsp. philomiragia (strain ATCC 25017 / CCUG 19701 / FSC 153 / O#319-036).
